Pathway: AMP biosynthesis via de novo pathway
Organism: Shewanella pealeana (strain ATCC 700345 / ANG-SQ1)

Class: Purine metabolism

Sub-pathway: AMP from IMP
Step 1 of 2: Adenylosuccinate synthetase, gene purA (Spea_3592), UniProt A8H8L8, EC 6.3.4.4
  IMP + L-aspartate + GTP = N(6)-(1,2-dicarboxyethyl)-AMP + GDP + phosphate + 2 H(+) [RHEA:15753]
  Cofactors: Mg(2+)
  Location: Cytoplasm
  Function: Plays an important role in the de novo pathway of purine nucleotide biosynthesis. Catalyzes the first committed step in the biosynthesis of AMP from IMP.
  Evidence for the pathway: by sequence model
